TTC8 (tetratricopeptide repeat domain 8)
Signalling relations curated in SPIKE. Organism: Homo sapiens.

- Interacts with: ACTN2 (IP) [PMID 16713569]; PCM1 (IP) [PMID 16189514]